eif3ha (ZFIN:ZDB-GENE-040808-19)
GO-CAM causal activity model. Organism: Danio rerio.

Annotated activities:
- eif3ha acts causally upstream of or within regulation of translation [mutant phenotype: PMID 23716667]
- eif3ha acts causally upstream of or within vasculature development [mutant phenotype: PMID 20503360]
- eif3ha acts causally upstream of or within lateral line development [mutant phenotype: PMID 20503360]
- eif3ha acts causally upstream of or within brain development [mutant phenotype: PMID 20503360]